Chang2010_Reduced_Kidney_FBA (BioModels MODEL1011080004): Urea cycle/amino group metabolism
Organism: Homo sapiens
2 reactions and 1 gene.

1. glutamate5-kinase(m), EC 2.7.2.11
   ATP + L-Glutamate -> ADP + L-Glutamate 5-phosphate  (mitochondrion)
   Genes: ALDH18A1

2. glutamate-5-semialdehydedehydrogenase(m), EC 1.2.1.41
   L-Glutamate 5-phosphate + H+ + NADPH -> L-Glutamate 5-semialdehyde + NADP+ + Phosphate  (mitochondrion)
   Genes: ALDH18A1